Reactions and enzymes of one metabolic pathway
1. (3S)-citramalyl-CoA = acetyl-CoA + pyruvate
   enzyme: malyl-CoA lyase (EC 4.1.3.24); (S)-citramalyl-CoA lyase (EC 4.1.3.25) [Homo sapiens CLYBL; Mus musculus Clybl]; (R)-citramalate synthase (EC 2.3.3.21)
   note: natural substrates
   ids: KEGG R00237; MetaCyc CITRAMALYL-COA-LYASE-RXN; SABIO-RK 530; BRENDA BR3372
2. GTP + itaconate + CoA = GDP + phosphate + itaconyl-CoA
   enzyme: succinate-CoA ligase (GDP-forming) (EC 6.2.1.4) [Homo sapiens SUCLG1, SUCLG2; Mus musculus Suclg1, Suclg2]
   note: natural substrates
   ids: KEGG R02405; MetaCyc RXN-8988; BRENDA BS417070
3. Succinyl-CoA + Itaconate <=> Succinate + Itaconyl-CoA
   enzyme:  (EC 2.8.3); succinyl-CoA-D-citramalate CoA-transferase (EC 2.8.3.20); succinyl-CoA-L-malate CoA-transferase (EC 2.8.3.22)
   note: natural substrates
   ids: KEGG R02407; MetaCyc RXN-8987
4. itaconyl-CoA + H2O = (S)-citramalyl-CoA
   enzyme: itaconyl-CoA hydratase (EC 4.2.1.56) [Homo sapiens AUH; Mus musculus Auh]
   note: natural substrates
   ids: KEGG R02491; MetaCyc ITACONYL-COA-HYDRATASE-RXN; BRENDA BS429281
Gene names in square brackets are Swiss-Prot proteins with that EC number.

Pathway: itaconate degradation (MetaCyc pathway; reactions matched in BKMS-react)